Automatic matches of the figure's words to Homo sapiens gene names (unchecked): ATM, SLC7A11, GLS2

Caption: A schematic model describing the roles of various stress signalling pathways in the regulation of ferroptosis; p53 exhibits a dual regulatory roles in the control of ferroptosis. p53 increases ferroptosis either by inhibiting SLC7A11 expression or by activating SAT1 and GLS2 expression. p53-mediated inhibition of ferroptosis is mediated either by inhibiting DPP4 activity or inducing CDKN1A/p21 expression. ATM-mediated resistance to ferroptosis is induced by ATM inactivation. Upon ATM inactivation, the nuclear import of MTF1 protein is increased which transcriptionally activates the expression of ferroportin (FPN1) and ferritin (FTH1 and FTL) which leads to the presence of low-labile iron in the cell. Activation of the p62-Keap1- (Kelch-like ECH-associated protein 1-) Nrf2 (nuclear factor erythroid 2-related factor 2) pathway also regulates ferroptosis. Nrf2 plays the central regulatory role in the regulation of antioxidant molecules (HO1, NQO1) thus conferring protective against environmental or intracellular stresses. Nrf2 also controls the synthesis of GSH production which comprises an integral component of ferroptosis machinery. AMPK-mediated energy stress signalling pathway also has diverse roles in regulating ferroptosis. AMPK can either function by inhibiting major biosynthetic pathways (such as protein or fatty acid biosynthesis) or in association with Beclin-1 which is a key regulator of autophagy. BECN1 promotes ferroptosis by binding to SLC7A11 and thus blocking the system xc− activity.
Paper: Positive and Negative Regulation of Ferroptosis and Its Role in Maintaining Metabolic and Redox Homeostasis. Ankita Sharma, et al. Oxid Med Cell Longev. 2021;2021:9074206. PMC8102094, F3
Pathway figure: Positive and Negative Regulation of Ferroptosis and Its Role in Maintaining Metabolic and Redox Homeostasis
